Reduced, presynaptic neuron 2 activity
Key event 1413, AOP-Wiki

Level of organisation: Cellular
Downstream events: Decreased, GABA

Part of:
- presynaptic neuron 2 repression to epilepsy (AOP 231, as molecular initiating event)